Blood Glucose (part 1 of 11)
Rattus norvegicus, Comparative Toxicogenomics Database, MeSH D001786

Blood Glucose results in increased expression of protein:
- Atg5, Becn1, Tgfb1 (PMID 33021114)

Blood Glucose results in increased activity of protein:
- Casp3, Casp9 (PMID 15246841)

Blood Glucose affects the expression of protein:
- Il1b, Ptgs2 (PMID 15737438)

Blood Glucose results in increased lipidation of protein:
- Map1lc3b (PMID 33021114)

Blood Glucose results in increased phosphorylation of protein:
- Prkab1 (PMID 33021114)

Blood Glucose results in decreased expression of protein:
- Sqstm1 (PMID 33021114)

Interactions in context:
- [Oxygen deficiency co-treated with Blood Glucose deficiency co-treated with Particulate Matter] results in increased expression of 1700001K19RIKL mRNA (PMID 33729688)
- [Oxygen deficiency co-treated with Blood Glucose deficiency co-treated with Particulate Matter] results in decreased expression of 9530082P21RIKL mRNA (PMID 33729688)
- [Oxygen deficiency co-treated with Blood Glucose deficiency co-treated with Particulate Matter] results in increased expression of A2M mRNA (PMID 33729688)
- [Oxygen deficiency co-treated with Blood Glucose deficiency co-treated with Particulate Matter] results in increased expression of AACS mRNA (PMID 33729688)
- [Oxygen deficiency co-treated with Blood Glucose deficiency co-treated with Particulate Matter] results in decreased expression of ABCA1 mRNA (PMID 33729688)
- [Oxygen deficiency co-treated with Blood Glucose deficiency co-treated with Particulate Matter] results in increased expression of ABCA4 mRNA (PMID 33729688)
- [Oxygen deficiency co-treated with Blood Glucose deficiency co-treated with Particulate Matter] results in decreased expression of ABCC8 mRNA (PMID 33729688)
- [Oxygen deficiency co-treated with Blood Glucose deficiency co-treated with Particulate Matter] results in increased expression of ABHD2 mRNA (PMID 33729688)
- [Oxygen deficiency co-treated with Blood Glucose deficiency co-treated with Particulate Matter] results in decreased expression of ABI3BP mRNA (PMID 33729688)
- [Oxygen deficiency co-treated with Blood Glucose deficiency co-treated with Particulate Matter] results in increased expression of ACP5 mRNA (PMID 33729688)
- [Oxygen deficiency co-treated with Blood Glucose deficiency co-treated with Particulate Matter] results in increased expression of ACTA1 mRNA (PMID 33729688)
- [Oxygen deficiency co-treated with Blood Glucose deficiency co-treated with Particulate Matter] results in increased expression of ACTN1 mRNA (PMID 33729688)
- [Oxygen deficiency co-treated with Blood Glucose deficiency co-treated with Particulate Matter] results in increased expression of ADAM12 mRNA (PMID 33729688)
- [Oxygen deficiency co-treated with Blood Glucose deficiency co-treated with Particulate Matter] results in decreased expression of ADAM1A mRNA (PMID 33729688)
- [Oxygen deficiency co-treated with Blood Glucose deficiency co-treated with Particulate Matter] results in increased expression of ADAMTS1 mRNA (PMID 33729688)
- [Oxygen deficiency co-treated with Blood Glucose deficiency co-treated with Particulate Matter] results in increased expression of ADAMTS4 mRNA (PMID 33729688)
- [Oxygen deficiency co-treated with Blood Glucose deficiency co-treated with Particulate Matter] results in increased expression of ADAMTS9 mRNA (PMID 33729688)
- [Oxygen deficiency co-treated with Blood Glucose deficiency co-treated with Particulate Matter] results in decreased expression of ADAR mRNA (PMID 33729688)
- [Oxygen deficiency co-treated with Blood Glucose deficiency co-treated with Particulate Matter] results in decreased expression of ADCY1 mRNA (PMID 33729688)
- [Oxygen deficiency co-treated with Blood Glucose deficiency co-treated with Particulate Matter] results in increased expression of ADCYAP1R1 mRNA (PMID 33729688)
- [Oxygen deficiency co-treated with Blood Glucose deficiency co-treated with Particulate Matter] results in increased expression of ADGB mRNA (PMID 33729688)
- [Oxygen deficiency co-treated with Blood Glucose deficiency co-treated with Particulate Matter] results in increased expression of ADGRA1 mRNA (PMID 33729688)
- [Blood Glucose deficiency co-treated with Oxygen deficiency] results in increased expression of ADGRE1 mRNA (PMID 27693381)
- N-(oxo-5,6-dihydrophenanthridin-2-yl)-N,N-dimethylacetamide hydrochloride inhibits the reaction [[[Oxygen deficiency co-treated with Blood Glucose deficiency] co-treated with [Oxygen co-treated with Blood Glucose]] results in decreased expression of AGER protein] (PMID 25446913)
- N-(oxo-5,6-dihydrophenanthridin-2-yl)-N,N-dimethylacetamide hydrochloride inhibits the reaction [[[Oxygen deficiency co-treated with Blood Glucose deficiency] co-treated with [Oxygen co-treated with Blood Glucose]] results in decreased expression of AGER protein alternative form] (PMID 25446913)
- [[Oxygen deficiency co-treated with Blood Glucose deficiency] co-treated with [Oxygen co-treated with Blood Glucose]] affects the expression of AGER protein (PMID 25446913)
- [[Oxygen deficiency co-treated with Blood Glucose deficiency] co-treated with [Oxygen co-treated with Blood Glucose]] results in decreased expression of AGER protein alternative form (PMID 25446913)
- [Oxygen deficiency co-treated with Blood Glucose deficiency] results in decreased expression of AGER protein (PMID 25446913)
- bisphenol A inhibits the reaction [Estradiol inhibits the reaction [[Oxygen deficiency co-treated with Blood Glucose deficiency] results in increased expression of and results in increased secretion of AGT protein modified form]] (PMID 32319667)
- Estradiol inhibits the reaction [[Oxygen deficiency co-treated with Blood Glucose deficiency] results in increased expression of and results in increased secretion of AGT protein modified form] (PMID 32319667)
- [Oxygen deficiency co-treated with Blood Glucose deficiency] results in increased expression of and results in increased secretion of AGT protein modified form (PMID 32319667)
- bisphenol A inhibits the reaction [Estradiol inhibits the reaction [[Oxygen deficiency co-treated with Blood Glucose deficiency] results in increased expression of AGTR1B protein]] (PMID 32319667)
- Estradiol inhibits the reaction [[Oxygen deficiency co-treated with Blood Glucose deficiency] results in increased expression of AGTR1B protein] (PMID 32319667)
- [Oxygen deficiency co-treated with Blood Glucose deficiency] results in increased expression of AGTR1B protein (PMID 32319667)
- [Oxygen deficiency co-treated with Blood Glucose deficiency co-treated with Particulate Matter] results in increased expression of AKAP12 mRNA (PMID 33729688)
- [Oxygen deficiency co-treated with Blood Glucose deficiency co-treated with Particulate Matter] results in decreased expression of AKR1C14 mRNA (PMID 33729688)
- [Oxygen deficiency co-treated with Blood Glucose deficiency co-treated with Particulate Matter] results in increased expression of ALCAM mRNA (PMID 33729688)
- [Oxygen deficiency co-treated with Blood Glucose deficiency co-treated with Particulate Matter] results in decreased expression of ALDH1A1 mRNA (PMID 33729688)
- [Oxygen deficiency co-treated with Blood Glucose deficiency co-treated with Particulate Matter] results in decreased expression of ALDH3A1 mRNA (PMID 33729688)
- [Oxygen deficiency co-treated with Blood Glucose deficiency co-treated with Particulate Matter] results in increased expression of ALOX5AP mRNA (PMID 33729688)
- [Oxygen deficiency co-treated with Blood Glucose deficiency co-treated with Particulate Matter] results in increased expression of ANGPT2 mRNA (PMID 33729688)
- [Oxygen deficiency co-treated with Blood Glucose deficiency co-treated with Particulate Matter] results in decreased expression of ANGPTL1 mRNA (PMID 33729688)
- [Oxygen deficiency co-treated with Blood Glucose deficiency co-treated with Particulate Matter] results in decreased expression of ANGPTL2 mRNA (PMID 33729688)
- [Oxygen deficiency co-treated with Blood Glucose deficiency co-treated with Particulate Matter] results in increased expression of ANGPTL4 mRNA (PMID 33729688)
- [dan-shen root extract co-treated with Andrographis paniculata extract] inhibits the reaction [[Oxygen deficiency co-treated with Blood Glucose deficiency co-treated with Particulate Matter] results in decreased expression of ANGPTL7 mRNA] (PMID 33729688)
- [Oxygen deficiency co-treated with Blood Glucose deficiency co-treated with Particulate Matter] results in decreased expression of ANGPTL7 mRNA (PMID 33729688)
- [Oxygen deficiency co-treated with Blood Glucose deficiency co-treated with Particulate Matter] results in decreased expression of ANKRD10 mRNA (PMID 33729688)
- [Oxygen deficiency co-treated with Blood Glucose deficiency co-treated with Particulate Matter] results in increased expression of ANKRD2 mRNA (PMID 33729688)
- [Oxygen deficiency co-treated with Blood Glucose deficiency co-treated with Particulate Matter] results in decreased expression of AOX1 mRNA (PMID 33729688)
- [Oxygen deficiency co-treated with Blood Glucose deficiency co-treated with Particulate Matter] results in increased expression of APLN mRNA (PMID 33729688)
- [Oxygen deficiency co-treated with Blood Glucose deficiency co-treated with Particulate Matter] results in decreased expression of APOL9A mRNA (PMID 33729688)
- [Oxygen deficiency co-treated with Blood Glucose deficiency co-treated with Particulate Matter] results in increased expression of AQP3 mRNA (PMID 33729688)
- [Oxygen deficiency co-treated with Blood Glucose deficiency co-treated with Particulate Matter] results in increased expression of AQP9 mRNA (PMID 33729688)
- [Oxygen deficiency co-treated with Blood Glucose deficiency co-treated with Particulate Matter] results in increased expression of AREG mRNA (PMID 33729688)
- [Blood Glucose deficiency co-treated with Oxygen deficiency] results in increased expression of ARG1 mRNA (PMID 29560022)
- HU 308 promotes the reaction [[Blood Glucose deficiency co-treated with Oxygen deficiency] results in increased expression of ARG1 mRNA] (PMID 29560022)
- iodopravadoline inhibits the reaction [peoniflorin promotes the reaction [[Blood Glucose deficiency co-treated with Oxygen deficiency] results in increased expression of ARG1 mRNA]] (PMID 29560022)
- [Oxygen deficiency co-treated with Blood Glucose deficiency co-treated with Particulate Matter] results in increased expression of ARG1 mRNA (PMID 33729688)
- peoniflorin promotes the reaction [[Blood Glucose deficiency co-treated with Oxygen deficiency] results in increased expression of ARG1 mRNA] (PMID 29560022)
- [Oxygen deficiency co-treated with Blood Glucose deficiency co-treated with Particulate Matter] results in increased expression of ARHGAP45 mRNA (PMID 33729688)
- [Oxygen deficiency co-treated with Blood Glucose deficiency co-treated with Particulate Matter] results in increased expression of ARID3A mRNA (PMID 33729688)
- [dan-shen root extract co-treated with Andrographis paniculata extract] inhibits the reaction [[Oxygen deficiency co-treated with Blood Glucose deficiency co-treated with Particulate Matter] results in decreased expression of ARL2BP mRNA] (PMID 33729688)
- [Oxygen deficiency co-treated with Blood Glucose deficiency co-treated with Particulate Matter] results in decreased expression of ARL2BP mRNA (PMID 33729688)
- [Oxygen deficiency co-treated with Blood Glucose deficiency co-treated with Particulate Matter] results in increased expression of ARRB1 mRNA (PMID 33729688)
- [Oxygen deficiency co-treated with Blood Glucose deficiency co-treated with Particulate Matter] results in decreased expression of ART5 mRNA (PMID 33729688)
- [Oxygen deficiency co-treated with Blood Glucose deficiency co-treated with Particulate Matter] results in increased expression of ASNS mRNA (PMID 33729688)
- [Oxygen deficiency co-treated with Blood Glucose deficiency co-treated with Particulate Matter] results in decreased expression of ASPN mRNA (PMID 33729688)
- crocin inhibits the reaction [Blood Glucose results in increased expression of ATG5 protein] (PMID 33021114)
- crocin promotes the reaction [Quercetin inhibits the reaction [Blood Glucose results in increased expression of ATG5 protein]] (PMID 33021114)
- Metformin inhibits the reaction [Blood Glucose results in increased expression of ATG5 protein] (PMID 33021114)
- Quercetin inhibits the reaction [Blood Glucose results in increased expression of ATG5 protein] (PMID 33021114)
- Quercetin promotes the reaction [crocin inhibits the reaction [Blood Glucose results in increased expression of ATG5 protein]] (PMID 33021114)
- [Oxygen deficiency co-treated with Blood Glucose deficiency co-treated with Particulate Matter] results in increased expression of ATP1A3 mRNA (PMID 33729688)
- [Oxygen deficiency co-treated with Blood Glucose deficiency co-treated with Particulate Matter] results in increased expression of ATP2B4 mRNA (PMID 33729688)
- [dan-shen root extract co-treated with Andrographis paniculata extract] inhibits the reaction [[Oxygen deficiency co-treated with Blood Glucose deficiency co-treated with Particulate Matter] results in decreased expression of AURKB mRNA] (PMID 33729688)
- [Oxygen deficiency co-treated with Blood Glucose deficiency co-treated with Particulate Matter] results in decreased expression of AURKB mRNA (PMID 33729688)
- [Oxygen deficiency co-treated with Blood Glucose deficiency co-treated with Particulate Matter] results in increased expression of B3GALT2 mRNA (PMID 33729688)
- [Oxygen deficiency co-treated with Blood Glucose deficiency co-treated with Particulate Matter] results in increased expression of B430306N03RIKL mRNA (PMID 33729688)
- [Antagomirs results in decreased expression of MIR30C1 mRNA] inhibits the reaction [[[Oxygen deficiency co-treated with Blood Glucose deficiency] co-treated with [Oxygen co-treated with Blood Glucose]] results in decreased expression of BACH1 mRNA] (PMID 34217758)
- [Antagomirs results in decreased expression of MIR30C1 mRNA] inhibits the reaction [[[Oxygen deficiency co-treated with Blood Glucose deficiency] co-treated with [Oxygen co-treated with Blood Glucose]] results in decreased expression of BACH1 protein] (PMID 34217758)
- MIR30C1 mRNA promotes the reaction [[[Oxygen deficiency co-treated with Blood Glucose deficiency] co-treated with [Oxygen co-treated with Blood Glucose]] results in decreased expression of BACH1 mRNA] (PMID 34217758)
- MIR30C1 mRNA promotes the reaction [[[Oxygen deficiency co-treated with Blood Glucose deficiency] co-treated with [Oxygen co-treated with Blood Glucose]] results in decreased expression of BACH1 protein] (PMID 34217758)
- [[Oxygen deficiency co-treated with Blood Glucose deficiency] co-treated with [Oxygen co-treated with Blood Glucose]] results in decreased expression of BACH1 mRNA (PMID 34217758)
- [[Oxygen deficiency co-treated with Blood Glucose deficiency] co-treated with [Oxygen co-treated with Blood Glucose]] results in decreased expression of BACH1 protein (PMID 34217758)
- [Oxygen deficiency co-treated with Blood Glucose deficiency co-treated with Particulate Matter] results in decreased expression of BATF2 mRNA (PMID 33729688)
- [Oxygen deficiency co-treated with Blood Glucose deficiency] results in increased expression of BAX protein (PMID 30611788)
- Streptozocin promotes the reaction [[Oxygen deficiency co-treated with Blood Glucose deficiency] results in increased expression of BAX protein] (PMID 30611788)
- [Oxygen deficiency co-treated with Blood Glucose deficiency co-treated with Particulate Matter] results in increased expression of BCAT1 mRNA (PMID 33729688)
- cardamonin inhibits the reaction [[Oxygen deficiency co-treated with Blood Glucose deficiency] results in decreased expression of BCL2 protein] (PMID 28966130)
- [Oxygen deficiency co-treated with Blood Glucose deficiency] results in decreased expression of BCL2 protein (PMID 24058562, 28966130, 30611788)
- sodium bisulfide inhibits the reaction [[Oxygen deficiency co-treated with Blood Glucose deficiency] results in decreased expression of BCL2 protein] (PMID 24058562)
- Streptozocin promotes the reaction [[Oxygen deficiency co-treated with Blood Glucose deficiency] results in decreased expression of BCL2 protein] (PMID 30611788)
- [dan-shen root extract co-treated with Andrographis paniculata extract] inhibits the reaction [[Oxygen deficiency co-treated with Blood Glucose deficiency co-treated with Particulate Matter] results in decreased expression of BCL2L11 mRNA] (PMID 33729688)
- [Oxygen deficiency co-treated with Blood Glucose deficiency co-treated with Particulate Matter] results in decreased expression of BCL2L11 mRNA (PMID 33729688)
- [Oxygen deficiency co-treated with Blood Glucose deficiency] results in decreased expression of BDNF protein (PMID 34174262)
- Prasugrel Hydrochloride inhibits the reaction [[Oxygen deficiency co-treated with Blood Glucose deficiency] results in decreased expression of BDNF protein] (PMID 34174262)
- crocin inhibits the reaction [Blood Glucose results in increased expression of BECN1 protein] (PMID 33021114)
- crocin inhibits the reaction [Blood Glucose results in increased phosphorylation of BECN1 protein] (PMID 33021114)
- crocin promotes the reaction [Quercetin inhibits the reaction [Blood Glucose results in increased expression of BECN1 protein]] (PMID 33021114)
- Metformin inhibits the reaction [Blood Glucose results in increased expression of BECN1 protein] (PMID 33021114)
- Metformin inhibits the reaction [Blood Glucose results in increased phosphorylation of BECN1 protein] (PMID 33021114)
- Quercetin inhibits the reaction [Blood Glucose results in increased expression of BECN1 protein] (PMID 33021114)
- Quercetin inhibits the reaction [Blood Glucose results in increased phosphorylation of BECN1 protein] (PMID 33021114)
- Quercetin promotes the reaction [crocin inhibits the reaction [Blood Glucose results in increased expression of BECN1 protein]] (PMID 33021114)
- [Oxygen deficiency co-treated with Blood Glucose deficiency co-treated with Particulate Matter] results in increased expression of BLTP3B mRNA (PMID 33729688)
- [Oxygen deficiency co-treated with Blood Glucose deficiency co-treated with Particulate Matter] results in increased expression of BMAL1 mRNA (PMID 33729688)
- [dan-shen root extract co-treated with Andrographis paniculata extract] inhibits the reaction [[Oxygen deficiency co-treated with Blood Glucose deficiency co-treated with Particulate Matter] results in decreased expression of BST2 mRNA] (PMID 33729688)
- [Oxygen deficiency co-treated with Blood Glucose deficiency co-treated with Particulate Matter] results in decreased expression of BST2 mRNA (PMID 33729688)
- [dan-shen root extract co-treated with Andrographis paniculata extract] inhibits the reaction [[Oxygen deficiency co-treated with Blood Glucose deficiency co-treated with Particulate Matter] results in decreased expression of BUB1 mRNA] (PMID 33729688)
- [Oxygen deficiency co-treated with Blood Glucose deficiency co-treated with Particulate Matter] results in decreased expression of BUB1 mRNA (PMID 33729688)
- [dan-shen root extract co-treated with Andrographis paniculata extract] inhibits the reaction [[Oxygen deficiency co-treated with Blood Glucose deficiency co-treated with Particulate Matter] results in decreased expression of BUB1B mRNA] (PMID 33729688)
- [Oxygen deficiency co-treated with Blood Glucose deficiency co-treated with Particulate Matter] results in decreased expression of BUB1B mRNA (PMID 33729688)
- [Oxygen deficiency co-treated with Blood Glucose deficiency co-treated with Particulate Matter] results in increased expression of C11H21ORF91 mRNA (PMID 33729688)
- [Oxygen deficiency co-treated with Blood Glucose deficiency co-treated with Particulate Matter] results in decreased expression of C16H10ORF71 mRNA (PMID 33729688)
- [Oxygen deficiency co-treated with Blood Glucose deficiency co-treated with Particulate Matter] results in decreased expression of C1QTNF7 mRNA (PMID 33729688)
- [Oxygen deficiency co-treated with Blood Glucose deficiency co-treated with Particulate Matter] results in decreased expression of C1R mRNA (PMID 33729688)
- [Oxygen deficiency co-treated with Blood Glucose deficiency co-treated with Particulate Matter] results in decreased expression of C1S mRNA (PMID 33729688)
- [Oxygen deficiency co-treated with Blood Glucose deficiency co-treated with Particulate Matter] results in increased expression of C3H11ORF96 mRNA (PMID 33729688)
- [Oxygen deficiency co-treated with Blood Glucose deficiency co-treated with Particulate Matter] results in decreased expression of C4A mRNA (PMID 33729688)
- [Oxygen deficiency co-treated with Blood Glucose deficiency co-treated with Particulate Matter] results in increased expression of C5AR1 mRNA (PMID 33729688)
- [Oxygen deficiency co-treated with Blood Glucose deficiency co-treated with Particulate Matter] results in decreased expression of CACNA1C mRNA (PMID 33729688)
- [Oxygen deficiency co-treated with Blood Glucose deficiency co-treated with Particulate Matter] results in increased expression of CACNA1I mRNA (PMID 33729688)
- [Oxygen deficiency co-treated with Blood Glucose deficiency co-treated with Particulate Matter] results in increased expression of CAMK2B mRNA (PMID 33729688)
- [Oxygen deficiency co-treated with Blood Glucose deficiency co-treated with Particulate Matter] results in increased expression of CAMP mRNA (PMID 33729688)
- [Oxygen deficiency co-treated with Blood Glucose deficiency co-treated with Particulate Matter] results in decreased expression of CAPN6 mRNA (PMID 33729688)
- [Oxygen deficiency co-treated with Blood Glucose deficiency co-treated with Particulate Matter] results in increased expression of CAR12 mRNA (PMID 33729688)
- [Oxygen deficiency co-treated with Blood Glucose deficiency co-treated with Particulate Matter] results in increased expression of CARMIL2 mRNA (PMID 33729688)
- [dan-shen root extract co-treated with Andrographis paniculata extract] inhibits the reaction [[Oxygen deficiency co-treated with Blood Glucose deficiency co-treated with Particulate Matter] results in increased expression of CASP1 mRNA] (PMID 33729688)
- [dan-shen root extract co-treated with Andrographis paniculata extract] inhibits the reaction [[Oxygen deficiency co-treated with Blood Glucose deficiency co-treated with Particulate Matter] results in increased expression of CASP1 protein] (PMID 33729688)
- [Oxygen deficiency co-treated with Blood Glucose deficiency co-treated with Particulate Matter] results in increased expression of CASP1 mRNA (PMID 33729688)
- [Oxygen deficiency co-treated with Blood Glucose deficiency co-treated with Particulate Matter] results in increased expression of CASP1 protein (PMID 33729688)
- [Oxygen deficiency co-treated with Blood Glucose deficiency] results in increased expression of CASP1 mRNA (PMID 26464617)
- [Oxygen deficiency co-treated with Blood Glucose deficiency] results in increased expression of CASP1 protein (PMID 26464617)
- Resveratrol inhibits the reaction [[Oxygen deficiency co-treated with Blood Glucose deficiency] results in increased expression of CASP1 mRNA] (PMID 26464617)
- Resveratrol inhibits the reaction [[Oxygen deficiency co-treated with Blood Glucose deficiency] results in increased expression of CASP1 protein] (PMID 26464617)
- [Antagomirs results in decreased expression of MIR205 mRNA] inhibits the reaction [[Oxygen deficiency co-treated with Blood Glucose deficiency] results in increased expression of CASP3 protein modified form] (PMID 34078833)
- [Antagomirs results in decreased expression of MIR205 mRNA] promotes the reaction [Remifentanil inhibits the reaction [[Oxygen deficiency co-treated with Blood Glucose deficiency] results in increased expression of CASP3 protein modified form]] (PMID 34078833)
- [Blood Glucose deficiency co-treated with Oxygen deficiency] results in increased cleavage of CASP3 protein (PMID 27693381)
- [Blood Glucose deficiency co-treated with Oxygen deficiency] results in increased expression of CASP3 mRNA (PMID 25322861)
- Ethanol promotes the reaction [[[Oxygen deficiency co-treated with Blood Glucose deficiency] co-treated with [Oxygen co-treated with Blood Glucose]] results in increased cleavage of CASP3 protein] (PMID 26747958)
- Hemin inhibits the reaction [[[[Oxygen deficiency co-treated with Blood Glucose deficiency] co-treated with [Oxygen co-treated with Blood Glucose]] co-treated with Ethanol] results in increased cleavage of CASP3 protein] (PMID 26747958)
- Hemin inhibits the reaction [[[Oxygen deficiency co-treated with Blood Glucose deficiency] co-treated with [Oxygen co-treated with Blood Glucose]] results in increased cleavage of CASP3 protein] (PMID 26747958)
- [[[[Oxygen deficiency co-treated with Blood Glucose deficiency] co-treated with [Oxygen co-treated with Blood Glucose]] co-treated with Ethanol] co-treated with Hemin] results in increased cleavage of CASP3 protein (PMID 26747958)
- [[[Oxygen deficiency co-treated with Blood Glucose deficiency] co-treated with [Oxygen co-treated with Blood Glucose]] co-treated with Ethanol] results in increased cleavage of CASP3 protein (PMID 26747958)
- [[Oxygen deficiency co-treated with Blood Glucose deficiency] co-treated with [Oxygen co-treated with Blood Glucose]] results in increased cleavage of CASP3 protein (PMID 26747958)
- [Oxygen deficiency co-treated with Blood Glucose deficiency] results in increased expression of CASP3 protein modified form (PMID 24058562, 29605020, 34078833)
- Remifentanil inhibits the reaction [[Oxygen deficiency co-treated with Blood Glucose deficiency] results in increased expression of CASP3 protein modified form] (PMID 34078833)
- sodium bisulfide inhibits the reaction [[Oxygen deficiency co-treated with Blood Glucose deficiency] results in increased expression of CASP3 protein modified form] (PMID 24058562)
- zinc protoporphyrin promotes the reaction [[[[Oxygen deficiency co-treated with Blood Glucose deficiency] co-treated with [Oxygen co-treated with Blood Glucose]] co-treated with Ethanol] results in increased cleavage of CASP3 protein] (PMID 26747958)
- zinc protoporphyrin promotes the reaction [[[Oxygen deficiency co-treated with Blood Glucose deficiency] co-treated with [Oxygen co-treated with Blood Glucose]] results in increased cleavage of CASP3 protein] (PMID 26747958)
- [Oxygen deficiency co-treated with Blood Glucose deficiency] results in increased expression of CASP9 protein modified form (PMID 24058562)
- sodium bisulfide inhibits the reaction [[Oxygen deficiency co-treated with Blood Glucose deficiency] results in increased expression of CASP9 protein modified form] (PMID 24058562)
- cardamonin inhibits the reaction [[Oxygen deficiency co-treated with Blood Glucose deficiency] results in decreased activity of CAT protein] (PMID 28966130)
- [Oxygen deficiency co-treated with Blood Glucose deficiency] results in decreased activity of CAT protein (PMID 28966130)
- [Oxygen deficiency co-treated with Blood Glucose deficiency co-treated with Particulate Matter] results in increased expression of CBARP mRNA (PMID 33729688)
- [Oxygen deficiency co-treated with Blood Glucose deficiency co-treated with Particulate Matter] results in increased expression of CCDC180 mRNA (PMID 33729688)
- [Oxygen deficiency co-treated with Blood Glucose deficiency co-treated with Particulate Matter] results in decreased expression of CCDC68 mRNA (PMID 33729688)
- [dan-shen root extract co-treated with Andrographis paniculata extract] inhibits the reaction [[Oxygen deficiency co-treated with Blood Glucose deficiency co-treated with Particulate Matter] results in increased expression of and results in increased secretion of CCL2 protein] (PMID 33729688)
- [Oxygen deficiency co-treated with Blood Glucose deficiency co-treated with Particulate Matter] results in increased expression of and results in increased secretion of CCL2 protein (PMID 33729688)
- [Oxygen deficiency co-treated with Blood Glucose deficiency co-treated with Particulate Matter] results in increased expression of CCL2 mRNA (PMID 33729688)
- [Oxygen deficiency co-treated with Blood Glucose deficiency co-treated with Particulate Matter] results in increased expression of CCL20 mRNA (PMID 33729688)
- [Oxygen deficiency co-treated with Blood Glucose deficiency co-treated with Particulate Matter] results in decreased expression of CCL21 mRNA (PMID 33729688)
- [Oxygen deficiency co-treated with Blood Glucose deficiency co-treated with Particulate Matter] results in increased expression of CCL24 mRNA (PMID 33729688)
- [Oxygen deficiency co-treated with Blood Glucose deficiency co-treated with Particulate Matter] results in increased expression of CCL3 mRNA (PMID 33729688)
- [Oxygen deficiency co-treated with Blood Glucose deficiency co-treated with Particulate Matter] results in increased expression of CCL6 mRNA (PMID 33729688)
- [Oxygen deficiency co-treated with Blood Glucose deficiency co-treated with Particulate Matter] results in increased expression of CCN1 mRNA (PMID 33729688)
